A KEGG ortholog group

[Functional classification]
- KEGG Orthology (KO) > Brite Hierarchies > Protein families: signaling and cellular processes > Exosome
- KEGG Orthology (KO) > Brite Hierarchies > RNA family > Non-coding RNAs
- Exosome > Exosomal RNA > Exosomal RNA of haemopoietic cells
- Non-coding RNAs > Small non-coding RNA > Micro RNA

Name of this ortholog: microRNA 320
KEGG ortholog K17120
Symbol: MIR320

[Genes in model organisms]
- Homo sapiens (human): MIR320B1, MIR320C1, MIR320C2, MIR320B2, MIR320A

[References]
- Hsieh IS et al. MicroRNA-320 suppresses the stem cell-like characteristics of prostate cancer cells by downregulating the Wnt/beta-catenin signaling pathway. Carcinogenesis 34:530-8 (2013) PMID:23188675
